MNXR195164: glycine hydroxymethyltransferase

Reaction: holo-SHMT (MNXM1100181) + (6S)-5-methyl-5,6,7,8-tetrahydrofolate (MNXM1363963) = Enzyme-ligand complex (MNXM162296)
Not balanced or not checked.
EC numbers: 2.1.2.1 (glycine hydroxymethyltransferase)

The same reaction in each source database:
- SABIO-RK 15780: 5-Methyltetrahydrofolate + holo-SHMT = Enzyme-ligand complex
